Relations of Homo sapiens TSPY3 in Comparative Toxicogenomics Database, through Pathway Commons

TSPY3 is affected by benzo[a]pyrene [PMID 27901495].